ModelSEED biochemistry: compounds

1-tuberculosinyladenosine (cpd41458): formula C30H46N5O4, charge 1; SMILES C/C(=C\CN1C=[N+]=c2c(ncn2[C@@H]2O[C@H](CO)[C@@H](O)[C@H]2O)=C1N)CC[C@@]1(C)[C@@H]2CCCC(C)(C)C2=CC[C@@H]1C; InChIKey QPSHCYXDFVVWPO-WAHYGVONSA-O; synonyms 1-TbAd(1+); 1-{(2E)-3-methyl-5-[(1R,2S,8aS)-1,2,5,5-tetramethyl-1,2,3,5,6,7,8,8a-octahydronaphthalen-1-yl]pent-2-en-1-yl}adenosine; ChEBI 85603; reaction: H+ + Adenosine + Halima-5(6),13-dien-15-yl diphosphate => PPi + 1-tuberculosinyladenosine (rxn52197)
(2R)-hydroxytetradecanoate (cpd41460): formula C14H27O3, charge -1; SMILES CCCCCCCCCCCC[C@@H](O)C(=O)[O-]; InChIKey JYZJYKOZGGEXSX-CYBMUJFWSA-M; synonyms (2R)-2-hydroxymyristate; (2R)-2-hydroxytetradecanoate; (2R)-2-hydroxytetradecanoate(1-); (R)-2-hydroxymyristate; (R)-2-hydroxytetradecanoate; ChEBI 85636; reaction: H2O2 + Myristic acid => H2O + (2R)-hydroxytetradecanoate (rxn52203)
3'-terminal pUpU residue (cpd41461): formula C18H21N4O16P2R, charge -2; SMILES *P(=O)([O-])OC[C@H]1O[C@@H](n2ccc(=O)[nH]c2=O)[C@H](O)[C@@H]1OP(=O)([O-])OC[C@H]1O[C@@H](n2ccc(=O)[nH]c2=O)[C@H](O)[C@@H]1O; ChEBI 85643
3'-terminal uridine 2',3'-cyclic phosphate residue (cpd41462): formula C9H9N2O10P2R, charge -2; SMILES *P(=O)([O-])OC[C@H]1O[C@@H](n2ccc(=O)[nH]c2=O)[C@@H]2OP(=O)([O-])O[C@@H]21; ChEBI 85644
(11E,13Z)-octadecadienoyl-CoA (cpd41463): formula C39H62N7O17P3S, charge -4; SMILES CCCC/C=C\C=C\CCCCCCCCCC(=O)SCCNC(=O)CCNC(=O)[C@H](O)C(C)(C)COP(=O)([O-])OP(=O)([O-])OC[C@H]1O[C@@H](n2cnc3c(N)ncnc32)[C@H](O)[C@@H]1OP(=O)([O-])[O-]; InChIKey DPUUFYYTSHLORL-WXGQEAQZSA-J; synonyms (11E,13Z)-octadecadienoyl-coenzyme A(4-); 11-trans,13-cis-octadecadienoyl-CoA(4-); 11-trans,13-cis-octadecadienoyl-coenzyme A(4-); trans11,cis-13-octadecadienoyl-CoA(4-); trans11,cis-13-octadecadienoyl-coenzyme A(4-); ChEBI 85650; reaction: O2 + 2 H+ + (11E)-octadecenoyl-CoA + 2 Fe(II)-[cytochrome b5] <=> 2 H2O + (11E,13Z)-octadecadienoyl-CoA + 2 Fe(III)-[cytochrome b5] (rxn52206)
(5Z,11E)-octadecadienoyl-CoA (cpd41464): formula C39H62N7O17P3S, charge -4; SMILES CCCCCC/C=C/CCCC/C=C\CCCC(=O)SCCNC(=O)CCNC(=O)[C@H](O)C(C)(C)COP(=O)([O-])OP(=O)([O-])OC[C@H]1O[C@@H](n2cnc3c(N)ncnc32)[C@H](O)[C@@H]1OP(=O)([O-])[O-]; InChIKey VTJGGNDOWCBWNL-KYUZCJPVSA-J; synonyms (5Z,11E)-octadecadienoyl-coenzyme A(4-); 5-cis,11-trans-octadecadienoyl-CoA(4-); 5-cis,11-trans-octadecadienoyl-coenzyme A(4-); cis5,trans11-octadecadienoyl-CoA(4-); cis5,trans11-octadecadienoyl-coenzyme A(4-); ChEBI 85651; reaction: O2 + 2 H+ + (11E)-octadecenoyl-CoA + 2 Fe(II)-[cytochrome b5] <=> 2 H2O + (5Z,11E)-octadecadienoyl-CoA + 2 Fe(III)-[cytochrome b5] (rxn52207)
(6Z,11E)-octadecadienoyl-CoA (cpd41465): formula C39H62N7O17P3S, charge -4; SMILES CCCCCC/C=C/CCC/C=C\CCCCC(=O)SCCNC(=O)CCNC(=O)[C@H](O)C(C)(C)COP(=O)([O-])OP(=O)([O-])OC[C@H]1O[C@@H](n2cnc3c(N)ncnc32)[C@H](O)[C@@H]1OP(=O)([O-])[O-]; InChIKey CCXRORMFBWAKRG-ZUEKQOMQSA-J; synonyms (6Z,11E)-octadecadienoyl-coenzyme A(4-); 6-cis,11-trans-octadecadienoyl-CoA(4-); 6-cis,11-trans-octadecadienoyl-coenzyme A(4-); cis6,trans11-octadecadienoyl-CoA(4-); cis6,trans11-octadecadienoyl-coenzyme A(4-); ChEBI 85652; reaction: O2 + 2 H+ + (11E)-octadecenoyl-CoA + 2 Fe(II)-[cytochrome b5] <=> 2 H2O + (6Z,11E)-octadecadienoyl-CoA + 2 Fe(III)-[cytochrome b5] (rxn52208)
(3E)-nonenoyl-CoA (cpd41466): formula C30H46N7O17P3S, charge -4; SMILES CCCCC/C=C/CC(=O)SCCNC(=O)CCNC(=O)[C@H](O)C(C)(C)COP(=O)([O-])OP(=O)([O-])OC[C@H]1O[C@@H](n2cnc3c(N)ncnc32)[C@H](O)[C@@H]1OP(=O)([O-])[O-]; InChIKey VCVDAYMNOMYZHZ-KZKUDURGSA-J; synonyms (3E)-nonenoyl-coenzyme A(4-); (E)-non-3-enoyl-CoA(4-); (E)-non-3-enoyl-coenzyme A(4-); trans-3-nonenoyl-CoA(4-); trans-3-nonenoyl-coenzyme A(4-); ChEBI 85655; reaction: (3E)-nonenoyl-CoA <=> 2-trans-nonenoyl-CoA (rxn52209)
3alpha,7alpha,12alpha-trihydroxy-5beta-cholestan-26-oate (cpd41467): formula C27H45O5, charge -1; SMILES CC(CCC[C@@H](C)[C@H]1CC[C@H]2[C@@H]3[C@H](O)C[C@@H]4C[C@H](O)CC[C@]4(C)[C@H]3C[C@H](O)[C@]12C)C(=O)[O-]; InChIKey CNWPIIOQKZNXBB-VCVMUKOKSA-M; synonyms 3alpha,7alpha,12alpha-trihydroxy-5beta-cholestanoate(1-); ChEBI 85674; reaction: H2O + 3alpha,7alpha,12alpha-trihydroxy-5beta-cholestan-26-oyl-CoA => CoA + H+ + 3alpha,7alpha,12alpha-trihydroxy-5beta-cholestan-26-oate (rxn54761)
4beta,7alpha-dihydroxycholesterol (cpd41471): formula C27H46O3, charge 0; SMILES CC(C)CCC[C@@H](C)[C@H]1CC[C@H]2[C@@H]3[C@H](O)C=C4[C@@H](O)[C@@H](O)CC[C@]4(C)[C@H]3CC[C@]12C; InChIKey NEITZYUKMAAGFE-DNPWHXEXSA-N; synonyms (3beta,4beta,7alpha)-cholest-5-ene-3,4,7-triol; cholest-5-en-3beta,4beta,7alpha-triol; ChEBI 85779; reaction: O2 + 4beta-hydroxycholesterol + reduced [NADPH--hemoprotein reductase] <=> H2O + H+ + 4beta,7alpha-dihydroxycholesterol + oxidized [NADPH--hemoprotein reductase] (rxn52217)
1-decanoyl-2-(9Z-octadecenoyl)-glycerol (cpd41472): formula C31H58O5, charge 0; SMILES CCCCCCCC/C=C\CCCCCCCC(=O)OC(CO)COC(=O)CCCCCCCCC; InChIKey DEHVGTRXTOJYNV-PFONDFGASA-N; synonyms 1-(decanoyloxy)-3-hydroxypropan-2-yl (9Z)-octadec-9-enoate; 1-capryl-2-oleoylglycerol; DG(10:0/18:1(9Z)); DG(10:0/18:1); ChEBI 85787; reaction: Oleoyl-CoA + 1-decanoylglycerol <=> CoA + 1-decanoyl-2-(9Z-octadecenoyl)-glycerol (rxn50745)
5alpha-androstane-3beta,6alpha,17beta-triol (cpd41473): formula C19H32O3, charge 0; SMILES C[C@]12CC[C@H](O)C[C@@H]1[C@@H](O)C[C@@H]1[C@@H]2CC[C@]2(C)[C@@H](O)CC[C@@H]12; InChIKey OFAZPSYXUKIJIK-JGRZZSDMSA-N; synonyms (3beta,5alpha,6alpha,17beta)-androstane-3,7,17-triol; 3beta,6alpha,17beta-trihydroxy-5alpha-androstane; ChEBI 85809; reaction: O2 + 5alpha-Androstan-3beta,17beta-diol + reduced [NADPH--hemoprotein reductase] <=> H2O + H+ + 5alpha-androstane-3beta,6alpha,17beta-triol + oxidized [NADPH--hemoprotein reductase] (rxn52231)
androst-5-en-3beta,7alpha,17beta-triol (cpd41474): formula C19H30O3, charge 0; SMILES C[C@]12CC[C@H]3[C@@H]([C@H](O)C=C4C[C@@H](O)CC[C@@]43C)[C@@H]1CC[C@@H]2O; InChIKey OEVZKEVBDIDVOI-FMKNUBLKSA-N; synonyms (3beta,7alpha,17beta)-androst-5-ene-3,7,17-triol; ChEBI 85810; reaction: O2 + Androstenediol + reduced [NADPH--hemoprotein reductase] <=> H2O + H+ + androst-5-en-3beta,7alpha,17beta-triol + oxidized [NADPH--hemoprotein reductase] (rxn52232)
3beta,7alpha-dihydroxy-5alpha-androstan-17-one (cpd41475): formula C19H30O3, charge 0; SMILES C[C@]12CC[C@H](O)C[C@@H]1C[C@@H](O)[C@@H]1[C@@H]2CC[C@]2(C)C(=O)CC[C@@H]12; InChIKey VFPMCLQMAUVEHD-KMQZSKAMSA-N; ChEBI 85816; reaction: O2 + Epiandrosterone + reduced [NADPH--hemoprotein reductase] <=> H2O + H+ + 3beta,7alpha-dihydroxy-5alpha-androstan-17-one + oxidized [NADPH--hemoprotein reductase] (rxn51820)
3beta-hydroxypregn-4-ene-20-one (cpd41476): formula C21H32O2, charge 0; SMILES CC(=O)[C@H]1CC[C@H]2[C@@H]3CCC4=C[C@@H](O)CC[C@]4(C)[C@H]3CC[C@]12C; InChIKey QWVWXRKHAXWWSV-QGVNFLHTSA-N; synonyms (3beta)-3-hydroxypregn-4-en-20-one; ChEBI 85899; reaction: NADPH + H+ + Progesterone <=> NADP + 3beta-hydroxypregn-4-ene-20-one (rxn52233)
(4R,8Z)-4-hydroxysphing-8-enine ceramide (cpd41477): formula C19H36NO4R, charge 0; SMILES *C(=O)N[C@@H](CO)[C@H](O)[C@H](O)CCC/C=C\CCCCCCCCC; synonyms N-acyl-(8Z)-phytosphing-8-enine; ChEBI 85951; reaction: O2 + 2 H+ + Ceramide II + 2 Fe(II)-[cytochrome b5] <=> 2 H2O + (4R,8Z)-4-hydroxysphing-8-enine ceramide + 2 Fe(III)-[cytochrome b5] (rxn52246)
5'-(N(7)-methyl 5'-triphosphoguanosine)-2'-O-methyladenosine residue (cpd41478): formula C22H28N10O17P3R, charge -2; SMILES *O[C@H]1[C@@H](OC)[C@H](n2cnc3c(N)ncnc32)O[C@@H]1COP(=O)([O-])OP(=O)([O-])OP(=O)([O-])OC[C@H]1O[C@@H](n2c[n+](C)c3c(=O)[nH]c(N)nc32)[C@H](O)[C@@H]1O; ChEBI 85958
5'-(N(7)-methyl 5'-triphosphoguanosine)-N(6),2'-O-dimethyladenosine residue (cpd41479): formula C23H30N10O17P3R, charge -2; SMILES *O[C@H]1[C@@H](OC)[C@H](n2cnc3c(NC)ncnc32)O[C@@H]1COP(=O)([O-])OP(=O)([O-])OP(=O)([O-])OC[C@H]1O[C@@H](n2c[n+](C)c3c(=O)[nH]c(N)nc32)[C@H](O)[C@@H]1O; synonyms 5'-(N(7)-methyl 5'-triphosphoguanosine)-N(6),2'-O-dimethyladenosine(2-) residue; ChEBI 85959
2-hydroxytestosterone (cpd41480): formula C19H28O3, charge 0; SMILES C[C@]12CC[C@H]3[C@@H](CCC4=CC(=O)C(O)C[C@@]43C)[C@@H]1CC[C@@H]2O; InChIKey ZOIPFFUVGMVQGE-GBMNOFRWSA-N; synonyms (17beta)-2,17-dihydroxyandrost-4-en-3-one; 2,17beta-dihydroxyandrost-4-en-3-one; ChEBI 86013; reaction: O2 + Testosterone + reduced [NADPH--hemoprotein reductase] <=> H2O + H+ + 2-hydroxytestosterone + oxidized [NADPH--hemoprotein reductase] (rxn52252)
3beta-hydroxy-chol-5,22-dien-24-oyl-CoA (cpd41483): formula C45H66N7O18P3S, charge -4; SMILES C[C@H](/C=C/C(=O)SCCNC(=O)CCNC(=O)[C@H](O)C(C)(C)COP(=O)([O-])OP(=O)([O-])OC[C@H]1O[C@@H](n2cnc3c(N)ncnc32)[C@H](O)[C@@H]1OP(=O)([O-])[O-])[C@H]1CC[C@H]2[C@@H]3CC=C4C[C@@H](O)CC[C@]4(C)[C@H]3CC[C@]12C; InChIKey RHXDIMAKWNDUBA-FIKMKWAUSA-J; synonyms 3beta-hydroxy-5,22-cholestadien-24-oyl-CoA(4-); ChEBI 86037; reaction: Sulfur-Acceptors + 3beta-hydroxy-chol-5-en-24-oyl-CoA <=> 2 H+ + Donor-H2 + 3beta-hydroxy-chol-5,22-dien-24-oyl-CoA (rxn52255)
3-oxo-2-methylhexadecanoyl-CoA (cpd41484): formula C38H62N7O18P3S, charge -4; SMILES CCCCCCCCCCCCCC(=O)C(C)C(=O)SCCNC(=O)CCNC(=O)[C@H](O)C(C)(C)COP(=O)([O-])OP(=O)([O-])OC[C@H]1O[C@@H](n2cnc3c(N)ncnc32)[C@H](O)[C@@H]1OP(=O)([O-])[O-]; InChIKey WUWKXNAGPVGNAF-PDKNGGRYSA-J; synonyms 2-methyl-3-oxohexadecanoyl-CoA(4-); 2-methyl-3-oxohexadecanoyl-coenzyme A(4-); 3-keto-2-methylhexadecanoyl-CoA(4-); 3-keto-2-methylhexadecanoyl-coenzyme A(4-); 3-keto-2-methylpalmitoyl-CoA(4-); 3-keto-2-methylpalmitoyl-coenzyme A(4-); ChEBI 86042; reaction: Propionyl-CoA + Myristoyl-CoA <=> CoA + 3-oxo-2-methylhexadecanoyl-CoA (rxn52261)
24S,25-dihydroxycholesterol (cpd41485): formula C27H46O3, charge 0; SMILES C[C@H](CC[C@H](O)C(C)(C)O)[C@H]1CC[C@H]2[C@@H]3CC=C4C[C@@H](O)CC[C@]4(C)[C@H]3CC[C@]12C; InChIKey OFNJCHBCBBSWHW-XVYZBDJZSA-N; synonyms (3beta,24S)-cholest-5-ene-3,24,25-triol; cholest-5-en-3beta,24S,25-triol; ChEBI 86074; reaction: O2 + Cerebrosterol + reduced [NADPH--hemoprotein reductase] <=> H2O + H+ + 24S,25-dihydroxycholesterol + oxidized [NADPH--hemoprotein reductase] (rxn52271)
4beta,24S-dihydroxycholesterol (cpd41486): formula C27H46O3, charge 0; SMILES CC(C)[C@@H](O)CC[C@@H](C)[C@H]1CC[C@H]2[C@@H]3CC=C4[C@@H](O)[C@@H](O)CC[C@]4(C)[C@H]3CC[C@]12C; InChIKey IWXJGKGAPXGSCN-GCUSXLOISA-N; synonyms (3beta,4beta,24S)-cholest-5-ene-3,4,24-triol; cholest-5-ene-3beta,4beta,24S-triol; ChEBI 86087; reaction: O2 + 4beta-hydroxycholesterol + reduced [NADPH--hemoprotein reductase] <=> H2O + H+ + 4beta,24S-dihydroxycholesterol + oxidized [NADPH--hemoprotein reductase] (rxn52273)
1-octadecanoyl-2-tetradecanoyl-sn-glycero-3-phosphocholine (cpd41487): formula C40H80NO8P, charge 0; SMILES CCCCCCCCCCCCCCCCCC(=O)OC[C@H](COP(=O)([O-])OCC[N+](C)(C)C)OC(=O)CCCCCCCCCCCCC; InChIKey MZWGYEJOZNRLQE-KXQOOQHDSA-N; synonyms (2R)-3-(octadecanoyloxy)-2-(tetradecanoyloxy)propyl 2-(trimethylazaniumyl)ethyl phosphate; GPCho(18:0/14:0); Phosphatidylcholine(18:0/14:0); ChEBI 86089; reaction: H2O + 1-octadecanoyl-2-tetradecanoyl-sn-glycero-3-phosphocholine => H+ + Myristic acid + 1-18:0-lysoPC (rxn53710)
1-tetradecanoyl-2-(9Z,12Z,15Z-octadecatrienoyl)-sn-glycero-3-phosphocholine (cpd41489): formula C40H74NO8P, charge 0; SMILES CC/C=C\C/C=C\C/C=C\CCCCCCCC(=O)O[C@H](COC(=O)CCCCCCCCCCCCC)COP(=O)([O-])OCC[N+](C)(C)C; InChIKey AGQKQQAJRFTOGL-XPTMXNASSA-N; synonyms 1-Myristoyl-2-alpha-linolenoyl-sn-glycero-3-phosphocholine; GPCho(14:0/18:3); GPCho(14:0/18:3n3); GPCho(14:0/18:3w3); PC(14:0/18:3(9Z,12Z,15Z)); PC(14:0/18:3); PC(14:0/18:3n3); PC(14:0/18:3w3); ChEBI 86095; reaction: 1,2-(9Z,12Z,15Z-octadecatrienoyl)-sn-glycero-3-phosphocholine + 1-14:0-2-lysophosphatidylcholine <=> 1-(9Z,12Z,15Z-octadecatrienoyl)-sn-glycero-3-phosphocholine + 1-tetradecanoyl-2-(9Z,12Z,15Z-octadecatrienoyl)-sn-glycero-3-phosphocholine (rxn56330)